Biosynthesis of 12-epi-hapalindole C isonitrile, 12-epi-hapalindole E, 12-epi-fischerindole U isonitrile, fischerindole L and 8 more in Hapalosiphon welwitschii UTEX B 1830

Organism: Hapalosiphon welwitschii UTEX B 1830 (NCBI taxon 1433842)
Biosynthetic class: terpene, Monoterpene (prenyltransferases AHI58838.1, AHI58825.1); other ('Alkaloid')
Locus: KF811479.1. Evidence linking the locus to the compound: Enzymatic assays; Heterologous expression
Annotation: completeness complete, quality questionable.

Compounds
- 12-epi-hapalindole C isonitrile: C21H24N2, 304.1939 Da; SMILES CC(=C)[C@H]1CC[C@@]([C@@H]([C@@H]1C2=CNC3=CC=CC=C32)[N+]#[C-])(C)C=C; structure evidence: NMR [doi:10.1021/jo00226a009]; database ids npatlas:NPA016387, cyanometdb:CyanoMetDB_1547
- 12-epi-hapalindole E: C21H23ClN2, 338.1550 Da; SMILES CC(=C)[C@H]1C[C@@H](Cl)[C@@](C)(C=C)[C@H]([N+]#[C-])[C@@H]1C1=CNC2=C1C=CC=C2; structure evidence: NMR [doi:10.1021/jo00226a009]; database ids npatlas:NPA015996, cyanometdb:CyanoMetDB_1553
- 12-epi-fischerindole U isonitrile: C21H24N2, 304.1939 Da; SMILES CC1(C)[C@H]2CC[C@@](C)(C=C)[C@H]([N+]#[C-])[C@@H]2C2=C1NC1=CC=CC=C21; structure evidence: NMR [doi:10.1021/jo00226a009]; database ids cyanometdb:CyanoMetDB_1549, npatlas:NPA08787
- fischerindole L: C21H23ClN2, 338.1550 Da; SMILES [C]=NC1C2c3c([nH]c4ccccc34)C(C)(C)C2CC(Cl)C1(C)C=C; structure evidence: NMR [doi:10.1016/s0040-4039(00)92061-6]; database ids cyanometdb:CyanoMetDB_1557, npatlas:NPA018655
- 12-epi-fischerindole I isonitrile: C21H21ClN2, 336.1393 Da; SMILES CC1(C)[C@H]2C[C@@H](Cl)[C@@](C)(C=C)C([N+]#[C-])=C2C2=C1NC1=CC=CC=C21; structure evidence: NMR [doi:10.1021/ja00101a015]; database ids cyanometdb:CyanoMetDB_1565, npatlas:NPA04901
- welwitindolinone A isonitrile: C21H21ClN2O, 352.1342 Da; SMILES CC1(C)[C@H]2C[C@@H](Cl)[C@@](C)(C=C)C([N+]#[C-])=C2[C@]11C(=O)NC2=CC=CC=C12; structure evidence: NMR [doi:10.1021/jo00226a009]; database ids npatlas:NPA014803, cyanometdb:CyanoMetDB_1563, chemspider:9676041
- welwitindolinone B isothiocyanate: C21H21ClN2O2S, 400.1012 Da; SMILES C[C@@]1(C=C)[C@H](Cl)C[C@H]2C(=O)[C@]1(N=C=S)C1=CC=CC3=C1[C@H](C(=O)N3)C2(C)C; structure evidence: NMR [doi:10.1021/jo00226a009]; database ids npatlas:NPA015735, cyanometdb:CyanoMetDB_2307
- welwitindolinone C isothiocyanate: C21H19ClN2O2S, 398.0856 Da; SMILES C[C@@]1(C=C)C(Cl)=C[C@H]2C(=O)[C@]1(N=C=S)C1=CC=CC3=C1[C@H](C(=O)N3)C2(C)C; structure evidence: NMR [doi:10.1021/jo00226a009]; database ids npatlas:NPA013111, cyanometdb:CyanoMetDB_1568
- N-methylwelwitindolinone C isothiocyanate: C22H21ClN2O2S, 412.1012 Da; SMILES CN1C(=O)[C@H]2C3=C1C=CC=C3[C@@]1(N=C=S)C(=O)[C@H](C=C(Cl)[C@@]1(C)C=C)C2(C)C; structure evidence: NMR [doi:10.1021/jo00226a009]; database ids cyanometdb:CyanoMetDB_1516, npatlas:NPA016796
- N-methylwelwitinsolinone C isonitrile: C22H21ClN2O2, 380.1292 Da; SMILES CN1C(=O)[C@H]2C3=C1C=CC=C3[C@@]1([N+]#[C-])C(=O)[C@H](C=C(Cl)[C@@]1(C)C=C)C2(C)C; structure evidence: NMR [doi:10.1021/jo00226a009]; database ids npatlas:NPA011851, cyanometdb:CyanoMetDB_1517
- 3-epi-welwitindolinone B isothiocyanate: C22H23ClN2O2S, 414.1169 Da; SMILES CN1C(=O)[C@@H]2C3=C1C=CC=C3[C@@]1(N=C=S)C(=O)[C@H](C[C@@H](Cl)[C@@]1(C)C=C)C2(C)C; structure evidence: NMR [doi:10.1021/jo00226a009]; database ids npatlas:NPA019701, cyanometdb:CyanoMetDB_1513
- 3-(Z-2'-isocyanoethenyl)-indole: C11H8N2, 168.0687 Da; SMILES [C-]#[N+]/C=C\C1=CNC2=CC=CC=C21; structure evidence: Mass spectrometry [doi:10.1002/cbic.201300794]

Genes, in cluster order
- welO5 (AHI58816.1; 290 aa, - strand): halogenase, 2OG-Fe(II) oxygenase family
- welM (AHI58817.1; 347 aa, - strand): N-methyl transferase. predicted role: biosynthetic, additional
- welU2 (AHI58818.1; 226 aa, - strand): Unknown
- welO4 (AHI58819.1; 359 aa, - strand): Rieske oxygenase
- welO3 (AHI58820.1; 362 aa, - strand): Rieske oxygenase
- welO2 (AHI58821.1; 357 aa, - strand): Rieske oxygenase
- welO1 (AHI58822.1; 360 aa, - strand): Rieske oxygenase
- welU1 (AHI58823.1; 228 aa, - strand): Unknown
- AHI58824.1 (419 aa, - strand): WelD4
- AHI58825.1 (334 aa, - strand): WelP2. predicted role: biosynthetic, additional
- AHI58826.1 (234 aa, + strand): WelR1. predicted role: regulatory
- AHI58827.1 (243 aa, - strand): WelR2
- AHI58828.1 (363 aa, + strand): WelR3. predicted role: regulatory
- AHI58829.1 (214 aa, - strand): WelC3. predicted role: biosynthetic, additional
- AHI58830.1 (365 aa, - strand): WelT5
- AHI58831.1 (415 aa, - strand): WelT4. predicted role: biosynthetic, additional; domains PALP
- AHI58832.1 (274 aa, - strand): WelT3
- AHI58833.1 (287 aa, - strand): WelT2
- AHI58834.1 (734 aa, - strand): WelT1. predicted role: biosynthetic, additional
- AHI58835.1 (301 aa, - strand): WelC2
- AHI58836.1 (408 aa, - strand): WelD3
- AHI58837.1 (647 aa, - strand): WelD2. predicted role: biosynthetic, additional; domains DXP_synthase_N, TPP_enzyme_C
- AHI58838.1 (308 aa, - strand): WelP1. predicted role: biosynthetic; domains orf2_PTase
- AHI58839.1 (273 aa, - strand): WelI3. predicted role: biosynthetic, additional; domain order TauD
- AHI58840.1 (331 aa, - strand): WelI2. predicted role: biosynthetic, additional; domains DIT1_PvcA
- AHI58841.1 (323 aa, - strand): WelI1. predicted role: biosynthetic, additional; domains DIT1_PvcA
- AHI58842.1 (169 aa, + strand): WelS1
- AHI58843.1 (171 aa, + strand): WelS2. predicted role: other
- AHI58844.1 (389 aa, - strand): WelD1
- AHI58845.1 (191 aa, - strand): WelC1

References: PMID 24677572, PMID 25218740, doi:10.1021/jo00226a009, doi:10.1016/s0040-4039(00)92061-6, doi:10.1021/ja00101a015, doi:10.1002/cbic.201300794